p-Aminoazobenzene
Mus musculus, Comparative Toxicogenomics Database, MeSH D010128

Effects on cell and tissue processes:
- p-Aminoazobenzene results in increased positive regulation of retinoic acid receptor signaling pathway, in Embryo, Mammalian, Fibroblasts, Cell Line (PMID 26820057)
